Reaction: NADH + O2 + Carboxylic acid = glycolate + NAD(+)
Not balanced or not checked.
Compounds:
- NADH (MNXM10; chebi:57945), C21H27N7O14P2, charge -2, SMILES NC(=O)C1=CN([C@@H]2O[C@H](COP(=O)([O-])OP(=O)([O-])OC[C@H]3O[C@@H](N4C=NC5=C4N=CN=C5N)[C@H](O)[C@@H]3O)[C@@H](O)[C@H]2O)C=CC1
- O2 (MNXM735438; chebi:15379), O2, charge 0, SMILES O=O
- Carboxylic acid (MNXM739620; seedM:cpd00049), CHO2*, charge 0, SMILES [*]C(=O)O[H]
- glycolate (MNXM222; chebi:29805), C2H3O3, charge -1, SMILES O=C([O-])CO
- NAD(+) (MNXM8; chebi:57540), C21H26N7O14P2, charge -1, SMILES NC(=O)C1=CC=C[N+]([C@@H]2O[C@H](COP(=O)([O-])OP(=O)([O-])OC[C@H]3O[C@@H](N4C=NC5=C4N=CN=C5N)[C@H](O)[C@@H]3O)[C@@H](O)[C@H]2O)=C1

The same reaction in each source database:
- ModelSEED: NADH + O2 + Carboxylic acid = NAD + omega-Hydroxy fatty acid

Names: Fatty acid:oxygen 1-oxidoreductase; alkane 1-monooxygenase
EC numbers: 1.14.15.3 (alkane 1-monooxygenase)
Source identifiers: ModelSEED rxn05985
MetaNetX MNXR135101
